Reaction: Peptides-holder + a mature protein = a protein precursor + H2O
Not balanced or not checked.
Compounds:
- Peptides-holder (MNXM1091371; seedM:cpd36163), C2H3NO2*2, charge 0, SMILES [*][NH2+][C@@H]([*])C(=O)[O-]
- a mature protein (MNXM12219; metacycM:mature-protein)
- a protein precursor (MNXM21337; metacycM:protein-precursor)
- H2O (WATER; mnx:WATER), H2O, charge 0, SMILES [H]O[H]

The same reaction in each source database:
- ModelSEED: H2O + protein-precursor = mature-protein + Peptides-holder

Names: furin
EC numbers: 3.4.21.75 (furin)
Source identifiers: ModelSEED rxn41153
MetaNetX MNXR183885
